Regulon: HrcA regulon
Organism: Desulfuromonas acetoxidans DSM 684
Source: RegPrecise 3
Regulator type: Transcription factor
Regulation mode: repressor
Size: 7 genes in 3 operons
Method: comparative genomics reconstruction; positions are relative to the first gene's start codon
Biological process: Heat shock response
Effector: Heat shock
Regulator family: HrcA
Regulator locus tag: Dace_0267
Regulog: HrcA - Desulfuromonadales

Regulated operons:
Operon hrcA-grpE-dnaK-dnaJ
  Site: TTAGCACTCCGGATGTTTGAGTGCTAA at -86 (score 7.2)
  hrcA (Dace_0267): Heat shock response transcriptional regulator HrcA, HrcA family
  grpE (Dace_0266): Heat shock protein GrpE
  dnaK (Dace_0265): Chaperone protein DnaK
  dnaJ (Dace_0264): Chaperone protein DnaJ
Operon groS-groL
  Site: TTAGCACTCCCTTTTGCTGAGTGCTAA at -105 (score 7.2)
  groS (Dace_1149): Heat shock protein 60 family co-chaperone GroES
  groL (Dace_1148): Heat shock protein 60 family chaperone GroEL
Operon rpoH
  Site: TTAGCACTCAAGGCAAGAGAGTGCTAA at -63 (score 7.3)
  rpoH (Dace_1569): Heat shock response RNA polymerase sigma factor RpoH (Sigma 32)
